PLXNA3 (Homo sapiens): relations recorded in Comparative Toxicogenomics Database
Gene-to-gene relations here were derived automatically, often by joining two papers through a shared chemical. They need not mean that one gene acts on the other.

PLXNA3 has its state changed by AQP7 [PMID 11972053, 32406909]; AQP9 [PMID 11972053, 19341753, 32406909]; AS3MT [PMID 28537708, 32406909]; CTSL [PMID 23968587, 32406909]; CXCL8 [PMID 25435355, 28238931]; GSTO1 [PMID 16930657, 32406909]; HSPA1A [PMID 25435355, 31730894]; PNP [PMID 12928150, 19248796, 32406909]; SLCO1B1 [PMID 16479312, 32406909].
PLXNA3 is affected by 2-methylcholine [PMID 21179406]; N-methyl-N'-nitro-N-nitrosoguanidine [PMID 12634122]; O-methyleugenol [PMID 32234424]; acrylamide [PMID 29261810, 32763439]; aflatoxin B1 [PMID 30157460]; aristolochic acid A [PMID 33212167]; arsenite(3-) [PMID 32406909]; atrazine [PMID 22378314]; benzo[a]pyrene [PMID 25435355, 27901495, 32234424]; calcitriol [PMID 21592394]; cyclosporin A [PMID 20106945, 25562108]; doxorubicin [PMID 29803840]; nickel sulfate [PMID 22714537]; paracetamol [PMID 22230336, 29067470]; potassium chromate [PMID 22714537]; propanal [PMID 26079696]; quercetin [PMID 21632981]; sulindac [PMID 11906190]; sunitinib [PMID 31533062]; temozolomide [PMID 31758290]; testosterone [PMID 21592394]; trichostatin A [PMID 28542535]; urethane [PMID 28818685]; valproic acid [PMID 29154799].
PLXNA3 is in a complex with G3BP1.